Virtual Cell model, repository virtualcell/vcdb: Podocyte Supplementary Nested FFM model

cloned from 'Podocyte Supplementary Nested FFM model' owned by user eungdamr
cloned from 'anthonyrap1' owned by user argh
alpha E/[A] curve with RGI: Rap1 activation by a combination of Epac (representative Rap1GEF) and G-alpha-o mediated Rap1GAP degradation.

Compartments: ec; golgi; cell; nucleus; nuclear membrane; GM; PM

Species
- MAPK_cell [cell]: initial 0.36
- MSK_nucleus [nucleus]: initial 0.1
- R2C2_cell [cell]: initial 0.1885
- ATP_cell [cell]: initial 4000
- MKP1_cell [cell]: initial 0.0024
- MSK_active_nucleus [nucleus]: initial 0
- AMP_cell [cell]: initial 1e-06
- BRaf_cell [cell]: initial 0.2
- cAMP_R2C2_cell [cell]: initial 0
- PP1A_nucleus [nucleus]: initial 0.04
- Rap1_GDP_GM [GM]: initial 100
- beta_PM [PM]: initial 33
- BRaf_star_cell [cell]: initial 0
- PKA_nucleus [nucleus]: initial 0
- RGI_cell [cell]: initial 0
- Epac_cAMP_cell [cell]: initial 1e-06
- beta_P_PM [PM]: initial 1e-06
- Rap1_Epac_GM [GM]: initial 1e-06
- MKP1_RNA_nucleus [nucleus]: initial 0
- cAMP2_R2C2_cell [cell]: initial 0
- G_bg_PM [PM]: initial 0
- Rap1_RGII_GM [GM]: initial 1e-06
- PKA_cell [cell]: initial 0
- MAPKK_Ser_cell [cell]: initial 1e-06
- Gs_trimer_PM [PM]: initial 100
- GRK_Gbg_PM [PM]: initial 0
- Gs_a_PM [PM]: initial 1e-06
- MAPK_active_cell [cell]: initial 1e-06
- Rap1GAP_cell [cell]: initial 0.1
- MAPKK_cell [cell]: initial 0.18
- cAMP3_R2C2_cell [cell]: initial 0
- cAMP_cell [cell]: initial 0.0001
- CREB_Ser_nucleus [nucleus]: initial 0
- PTPSL_star_cell [cell]: initial 0
- PTP_MAPKTyr_cell [cell]: initial 0
- PTP_MAPK_active_cell [cell]: initial 0
- PTP_MAPK_cell [cell]: initial 0
- Epac_cell [cell]: initial 0.12
- PTPSL_cell [cell]: initial 0.2
- MKP1_RNA_cell [cell]: initial 0
- Rap1_BRaf_GM [GM]: initial 1e-06
- MAPKK_active_cell [cell]: initial 1e-06
- Gsa_GDP_PM [PM]: initial 1e-06
- beta_isop_PM [PM]: initial 1e-06
- PDE_star_cell [cell]: initial 0
- isoprenaline_ec [ec]: initial 10
- MKP1gene_nucleus [nucleus]: initial 1
- PP2A_cell [cell]: initial 0.035
- MAPK_active_nucleus [nucleus]: initial 0
- GRK_PM [PM]: initial 1e-06
- betaAR_Gs_PM [PM]: initial 0
- GRK_cell [cell]: initial 0.1
- AC_PM [PM]: initial 33
- AC_Gsa_PM [PM]: initial 1e-06
- PDE_cell [cell]: initial 0.1
- Rap1_GTP_GM [GM]: initial 1
- pp2a_nucleus [nucleus]: initial 0.04
- CREB_nucleus [nucleus]: initial 0.4
- MAPK_Tyr_cell [cell]: initial 0
- Rap1_RGI_GM [GM]: initial 0
- MKP2_cell [cell]: initial 0.002

Reactions
1. 10: Rap1 GTPase: Rap1_RGII_GM [GM] <=> Rap1GAP_cell [cell] + Rap1_GDP_GM [GM]
   rate = (kcat * Rap1_RGII_GM)
   with kcat = 11 s-1
   in GM
2. MAPKK_act_MAPK: MAPK_cell [cell] <=> MAPK_Tyr_cell [cell]
   modifier: MAPKK_active_cell [cell]
   rate = ((Vmax * MAPK_cell) / (Km + MAPK_cell))
   with Km = 0.046296 uM, Vmax = (0.15 * MAPKK_active_cell) uM.s-1
   in cell
3. PTP_binds_MAPK: MAPK_cell [cell] + PTPSL_cell [cell] <=> PTP_MAPK_cell [cell]
   rate = (((Kf * MAPK_cell) * PTPSL_cell) - (Kr * PTP_MAPK_cell))
   with Kf = 10 s-1.uM-1, Kr = 1 s-1
   in cell
4. MKP_translation: MKP1_RNA_cell [cell] <=> MKP1_cell [cell]
   rate = ((Vmax * MKP1_RNA_cell) / (Km + MKP1_RNA_cell))
   with Km = 0.5 uM, Vmax = 0.0001 uM.s-1
   in cell
5. reaction1: MAPKK_Ser_cell [cell] <=> MAPKK_active_cell [cell]
   modifier: BRaf_star_cell [cell]
   rate = ((Vmax * MAPKK_Ser_cell) / (Km + MAPKK_Ser_cell))
   with Km = 0.159 uM, Vmax = (0.105 * BRaf_star_cell) uM.s-1
   in cell
6. GRK PM recruitment: GRK_Gbg_PM [PM] <=> GRK_PM [PM] + G_bg_PM [PM]
   rate = ((Kf_GRK_PM_recruitment * GRK_Gbg_PM) - ((Kr_GRK_PM_recruitment * GRK_PM) * G_bg_PM))
   with Kf_GRK_PM_recruitment = 1 s-1, Kr_GRK_PM_recruitment = 0.0001 um2.s-1.molecules-1
   in PM
7. Rap1GAP synthesis: (nothing) => Rap1GAP_cell [cell]
   rate = kRap1GAP_synth
   with kRap1GAP_synth = (1.0E-9 * kRGs / Rap1GAP_cell) uM.s-1, kRGs = 1 1.0E-6 mol2.m-6.s-1
   in cell
8. PTPSL_binds_MAPKactive: PTPSL_cell [cell] + MAPK_active_cell [cell] <=> PTP_MAPK_active_cell [cell]
   rate = (((Kf * PTPSL_cell) * MAPK_active_cell) - (Kr * PTP_MAPK_active_cell))
   with Kf = 10 s-1.uM-1, Kr = 1 s-1
   in cell
9. RapRaf_act_MAPKKSer: MAPKK_Ser_cell [cell] <=> MAPKK_active_cell [cell]
   modifier: Rap1_BRaf_GM [GM]
   rate = ((Vmax * MAPKK_Ser_cell) / (Km + MAPKK_Ser_cell))
   with Km = 0.159091 uM, Vmax = (0.105 * Rap1_BRaf_GM) molecules.um-2.s-1
   in GM
10. 07: PDE: cAMP_cell [cell] <=> AMP_cell [cell]
   modifier: PDE_cell [cell]
   rate = ((Vmax_07__PDE * cAMP_cell) / (Km_07__PDE + cAMP_cell))
   with Km_07__PDE = 1.3 uM, Vmax_07__PDE = (kCATpde * PDE_cell) uM.s-1, kCATpde = 8 s-1
   in cell
11. reaction2: MSK_nucleus [nucleus] <=> MSK_active_nucleus [nucleus]
   modifier: MAPK_active_nucleus [nucleus]
   rate = ((Vmax * MSK_nucleus) / (Km + MSK_nucleus))
   with Km = 25 uM, Vmax = (10.0 * MAPK_active_nucleus) uM.s-1
   in nucleus
12. MSK_dephos: MSK_active_nucleus [nucleus] <=> MSK_nucleus [nucleus]
   rate = ((Kf * MSK_active_nucleus) - (Kr * MSK_nucleus))
   with Kf = 0.08 s-1, Kr = 0 s-1
   in nucleus
13. 04: Gs-AC binding: Gs_a_PM [PM] + AC_PM [PM] <=> AC_Gsa_PM [PM]
   rate = (((Kf_04__Gs_AC_binding * Gs_a_PM) * AC_PM) - (Kr_04__Gs_AC_binding * AC_Gsa_PM))
   with Kf_04__Gs_AC_binding = 0.01 um2.s-1.molecules-1, Kr_04__Gs_AC_binding = 1 s-1
   in PM
14. GRK to cytosol: GRK_PM [PM] <=> GRK_cell [cell]
   rate = (Ktrans * GRK_PM)
   with Ktrans = 0.01 s-1
   in PM
15. 05b: cAMP production: (nothing) => cAMP_cell [cell]
   modifier: AC_Gsa_PM [PM] (raises the rate)
   rate = (AC_Gsa_PM * kcat_AC)
   with kcat_AC = 18 s-1
   in PM
16. cAMP bind R2C2: R2C2_cell [cell] + cAMP_cell [cell] <=> cAMP_R2C2_cell [cell]
   rate = (((Kf * R2C2_cell) * cAMP_cell) - (Kr * cAMP_R2C2_cell))
   with Kf = 0.0059 s-1.uM-1, Kr = 0.00028 s-1
   in cell
17. 02b: Gs activation: betaAR_Gs_PM [PM] <=> beta_isop_PM [PM] + Gs_a_PM [PM] + G_bg_PM [PM]
   rate = (betaAR_Gs_PM * kCATgsAct)
   with kCATgsAct = 0.3 s-1
   in PM
18. Rap1_binds_BRaf: BRaf_cell [cell] + Rap1_GTP_GM [GM] <=> Rap1_BRaf_GM [GM]
   rate = (((Kf * BRaf_cell) * Rap1_GTP_GM) - (Kr * Rap1_BRaf_GM))
   with Kf = 10 s-1.uM-1, Kr = 1 s-1
   in GM
19. ISO removal: isoprenaline_ec [ec] => (nothing)
   rate = (K * isoprenaline_ec)
   with K = ((t > t1) && (t < t2)) uM.s-1, t1 = 0, t2 = 0
   in ec
20. Rap1raf_act_MAPKK: MAPKK_cell [cell] <=> MAPKK_Ser_cell [cell]
   modifier: Rap1_BRaf_GM [GM]
   rate = ((Vmax * MAPKK_cell) / (Km + MAPKK_cell))
   with Km = 0.159 uM, Vmax = (0.105 * Rap1_BRaf_GM) molecules.um-2.s-1
   in GM
21. cAMP_bind_cAMP2R2C2: cAMP_cell [cell] + cAMP2_R2C2_cell [cell] <=> cAMP3_R2C2_cell [cell]
   rate = (((Kf * cAMP_cell) * cAMP2_R2C2_cell) - (Kr * cAMP3_R2C2_cell))
   with Kf = 8.35 s-1.uM-1, Kr = 0.0167 s-1
   in cell
22. Pp2A_deact_CREB: CREB_Ser_nucleus [nucleus] <=> CREB_nucleus [nucleus]
   modifier: pp2a_nucleus [nucleus]
   rate = ((Vmax * CREB_Ser_nucleus) / (Km + CREB_Ser_nucleus))
   with Km = 0.96 uM, Vmax = (0.77 * pp2a_nucleus) uM.s-1
   in nucleus
23. 2: ARbeta-Gs binding: beta_isop_PM [PM] + Gs_trimer_PM [PM] <=> betaAR_Gs_PM [PM]
   rate = (((Kf_2__ARbeta_Gs_binding * beta_isop_PM) * Gs_trimer_PM) - (Kr_2__ARbeta_Gs_binding * betaAR_Gs_PM))
   with Kf_2__ARbeta_Gs_binding = 0.1 um2.s-1.molecules-1, Kr_2__ARbeta_Gs_binding = 1 s-1
   in PM
24. BRaf_act_MAPKK: MAPKK_cell [cell] <=> MAPKK_Ser_cell [cell]
   modifier: BRaf_star_cell [cell]
   rate = ((Vmax * MAPKK_cell) / (Km + MAPKK_cell))
   with Km = 0.159 uM, Vmax = (0.105 * BRaf_star_cell) uM.s-1
   in cell
25. PP_deact_BRaf: BRaf_star_cell [cell] <=> BRaf_cell [cell]
   modifier: PP2A_cell [cell]
   rate = ((Vmax * BRaf_star_cell) / (Km + BRaf_star_cell))
   with Km = 0.96 uM, Vmax = (0.77 * PP2A_cell) uM.s-1
   in cell
26. PKA_act_BRaf: BRaf_cell [cell] <=> BRaf_star_cell [cell]
   modifier: PKA_cell [cell]
   rate = ((Vmax * BRaf_cell) / (Km + BRaf_cell))
   with Km = 0.5 uM, Vmax = (0.1 * PKA_cell) uM.s-1
   in cell
27. 08: Epac exchange: Rap1_Epac_GM [GM] <=> Epac_cAMP_cell [cell] + Rap1_GTP_GM [GM]
   rate = (Rap1_Epac_GM * kEpacEXCH)
   with kEpacEXCH = 0.13 s-1
   in GM
28. 14b: Gs trimerization: G_bg_PM [PM] + Gsa_GDP_PM [PM] <=> Gs_trimer_PM [PM]
   rate = (((Kf_14b__Gs_trimerization * G_bg_PM) * Gsa_GDP_PM) - (Kr_14b__Gs_trimerization * Gs_trimer_PM))
   with Kf_14b__Gs_trimerization = 0.006 um2.s-1.molecules-1, Kr_14b__Gs_trimerization = 0 s-1
   in PM
29. PKA_act_CREB: CREB_nucleus [nucleus] <=> CREB_Ser_nucleus [nucleus]
   modifier: PKA_nucleus [nucleus]
   rate = ((Vmax * CREB_nucleus) / (Km + CREB_nucleus))
   with Km = 7.5 uM, Vmax = (2.0 * PKA_nucleus) uM.s-1
   in nucleus
30. 01b: isoprenaline binding: isoprenaline_ec [ec] + beta_PM [PM] <=> beta_isop_PM [PM]
   rate = (((Kf_01b__isoprenaline_binding * isoprenaline_ec) * beta_PM) - (Kr_01b__isoprenaline_binding * beta_isop_PM))
   with Kf_01b__isoprenaline_binding = 0.1 s-1.uM-1, Kr_01b__isoprenaline_binding = 0.1 s-1
   in PM
31. Rap1RGI GTPase: Rap1_RGI_GM [GM] <=> Rap1_GDP_GM [GM] + RGI_cell [cell]
   rate = ((Kf * Rap1_RGI_GM) - ((Kr * Rap1_GDP_GM) * RGI_cell))
   with Kf = 11 s-1, Kr = 0 s-1.uM-1
   in GM
32. PTPSL_dephos: PTPSL_star_cell [cell] <=> PTPSL_cell [cell]
   rate = ((Kf * PTPSL_star_cell) - (Kr * PTPSL_cell))
   with Kf = 0.0001 s-1, Kr = 0 s-1
   in cell
33. MAPKK_act_MAPK_tyr: MAPK_Tyr_cell [cell] <=> MAPK_active_cell [cell]
   modifier: MAPKK_active_cell [cell]
   rate = ((Vmax * MAPK_Tyr_cell) / (Km + MAPK_Tyr_cell))
   with Km = 0.046296 uM, Vmax = (0.15 * MAPKK_active_cell) uM.s-1
   in cell
34. cAMP_binds_A2: cAMP3_R2C2_cell [cell] + cAMP_cell [cell] <=> PKA_cell [cell]
   rate = (((Kf * cAMP3_R2C2_cell) * cAMP_cell) - (Kr * PKA_cell))
   with Kf = 8.35 s-1.uM-1, Kr = 0.0167 s-1
   in cell
35. GRK-Gbg binding: G_bg_PM [PM] + GRK_cell [cell] <=> GRK_Gbg_PM [PM]
   rate = (((Kf * G_bg_PM) * GRK_cell) - (Kr * GRK_Gbg_PM))
   with Kf = 1 s-1.uM-1, Kr = 0.25 s-1
   in PM
36. PP2A_inact_MAPKK_active: MAPKK_active_cell [cell] <=> MAPKK_Ser_cell [cell]
   modifier: PP2A_cell [cell]
   rate = ((Vmax * MAPKK_active_cell) / (Km + MAPKK_active_cell))
   with Km = 0.96 uM, Vmax = (0.77 * PP2A_cell) uM.s-1
   in cell
37. MAPK_act_MKPtranscription: MKP1gene_nucleus [nucleus] <=> MKP1_RNA_nucleus [nucleus]
   modifier: MAPK_active_nucleus [nucleus]
   rate = ((Vmax * MKP1gene_nucleus) / (Km + MKP1gene_nucleus))
   with Km = 27.3632 uM, Vmax = (0.001 * MAPK_active_nucleus) uM.s-1
   in nucleus
38. PDEstar_deact_cAMP: cAMP_cell [cell] <=> AMP_cell [cell]
   modifier: PDE_star_cell [cell]
   rate = ((Vmax * cAMP_cell) / (Km + cAMP_cell))
   with Km = 1.3 uM, Vmax = (20.0 * PDE_star_cell) uM.s-1
   in cell
39. constit exch+hydrolysis: Rap1_GDP_GM [GM] <=> Rap1_GTP_GM [GM]
   rate = ((Kf * Rap1_GDP_GM) - (Kr * Rap1_GTP_GM))
   with Kf = 3e-06 s-1, Kr = 8.5e-05 s-1
   in GM
40. PP1A_dephos_CREB: CREB_Ser_nucleus [nucleus] <=> CREB_nucleus [nucleus]
   modifier: PP1A_nucleus [nucleus]
   rate = ((Vmax * CREB_Ser_nucleus) / (Km + CREB_Ser_nucleus))
   with Km = 3 uM, Vmax = (kcatPP1A * PP1A_nucleus) uM.s-1, kcatPP1A = 0.2 s-1
   in nucleus
41. PKA_deact_PTPSL: PTPSL_cell [cell] <=> PTPSL_star_cell [cell]
   modifier: PKA_cell [cell]
   rate = ((Vmax * PTPSL_cell) / (Km + PTPSL_cell))
   with Km = 7.5 uM, Vmax = (kcat * PKA_cell) uM.s-1, kcat = 9 s-1
   in cell
42. 03: GRK activity: beta_isop_PM [PM] <=> beta_P_PM [PM]
   modifier: GRK_PM [PM] (raises the rate)
   rate = ((beta_isop_PM * GRK_PM * kCATgrk / (KM + beta_isop_PM)) - (beta_P_PM * kdephos))
   with KM = 250 molecules.um-2, kdephos = 0 s-1, kCATgrk = 0.204 s-1
   in PM
43. PP2A_inact_MAPKKSer: MAPKK_Ser_cell [cell] <=> MAPKK_cell [cell]
   modifier: PP2A_cell [cell]
   rate = ((Vmax * MAPKK_Ser_cell) / (Km + MAPKK_Ser_cell))
   with Km = 0.96 uM, Vmax = (0.77 * PP2A_cell) uM.s-1
   in cell
44. MSK_act_CREB: CREB_nucleus [nucleus] <=> CREB_Ser_nucleus [nucleus]
   modifier: MSK_active_nucleus [nucleus]
   rate = ((Vmax * CREB_nucleus) / (Km + CREB_nucleus))
   with Km = 1.5 uM, Vmax = (2.0 * MSK_active_nucleus) uM.s-1
   in nucleus
45. MKP1_deact_MAPKactive: MAPK_active_cell [cell] <=> MAPK_Tyr_cell [cell]
   modifier: MKP1_cell [cell]
   rate = ((Vmax * MAPK_active_cell) / (Km + MAPK_active_cell))
   with Km = 0.0667 uM, Vmax = (2.0 * MKP1_cell) uM.s-1
   in cell
46. PKA_act_PDE: PDE_cell [cell] <=> PDE_star_cell [cell]
   modifier: PKA_cell [cell]
   rate = ((Vmax * PDE_cell) / (Km + PDE_cell))
   with Km = 0.5 uM, Vmax = (0.1 * PKA_cell) uM.s-1
   in cell
47. PTP_binds_MAPKTyr: MAPK_Tyr_cell [cell] + PTPSL_cell [cell] <=> PTP_MAPKTyr_cell [cell]
   rate = (((Kf * MAPK_Tyr_cell) * PTPSL_cell) - (Kr * PTP_MAPKTyr_cell))
   with Kf = 10 s-1.uM-1, Kr = 1 s-1
   in cell
48. reaction0: MAPK_Tyr_cell [cell] <=> MAPK_cell [cell]
   modifier: MKP2_cell [cell]
   rate = ((Vmax * MAPK_Tyr_cell) / (Km + MAPK_Tyr_cell))
   with Km = 0.06667 uM, Vmax = MKP2_cell uM.s-1
   in cell
49. reaction3: MAPK_active_cell [cell] <=> MAPK_Tyr_cell [cell]
   modifier: MKP2_cell [cell]
   rate = ((Vmax * MAPK_active_cell) / (Km + MAPK_active_cell))
   with Km = 0.06667 uM, Vmax = MKP2_cell uM.s-1
   in cell
50. PP2A_dephos_PDEstar: PDE_star_cell [cell] <=> PDE_cell [cell]
   modifier: PP2A_cell [cell]
   rate = ((Vmax * PDE_star_cell) / (Km + PDE_star_cell))
   with Km = 8 uM, Vmax = (5.0 * PP2A_cell) uM.s-1
   in cell
51. 06: Epac-cAMP binding: cAMP_cell [cell] + Epac_cell [cell] <=> Epac_cAMP_cell [cell]
   rate = (((Kf_06__Epac_cAMP_binding * cAMP_cell) * Epac_cell) - (Kr_06__Epac_cAMP_binding * Epac_cAMP_cell))
   with Kf_06__Epac_cAMP_binding = 1 s-1.uM-1, Kr_06__Epac_cAMP_binding = 4 s-1
   in cell
52. MKP_decat_MAPKtyr: MAPK_Tyr_cell [cell] <=> MAPK_cell [cell]
   modifier: MKP1_cell [cell]
   rate = ((Vmax * MAPK_Tyr_cell) / (Km + MAPK_Tyr_cell))
   with Km = 0.067 uM, Vmax = (2.0 * MKP1_cell) uM.s-1
   in cell
53. ISO synthesis: (nothing) => isoprenaline_ec [ec]
   rate = K
   with K = ((t > t1) && (t < t2)) uM.s-1, t1 = 0 s, t2 = 0 s
   in ec
54. 8a: Rap1-Epac binding: Epac_cAMP_cell [cell] + Rap1_GDP_GM [GM] <=> Rap1_Epac_GM [GM]
   rate = (((Kf_8a__Rap1_Epac_binding * Epac_cAMP_cell) * Rap1_GDP_GM) - (Kr_8a__Rap1_Epac_binding * Rap1_Epac_GM))
   with Kf_8a__Rap1_Epac_binding = 1 s-1.uM-1, Kr_8a__Rap1_Epac_binding = 0.05 s-1
   in GM
55. 10a: Rap1-RGII binding: Rap1GAP_cell [cell] + Rap1_GTP_GM [GM] <=> Rap1_RGII_GM [GM]
   rate = (((Kf_10a__Rap1_RGII_binding * Rap1GAP_cell) * Rap1_GTP_GM) - (Kr_10a__Rap1_RGII_binding * Rap1_RGII_GM))
   with Kf_10a__Rap1_RGII_binding = 1.4 s-1.uM-1, Kr_10a__Rap1_RGII_binding = 80.5 s-1
   in GM
56. cAMP_binds_cAMPR2C2: cAMP_R2C2_cell [cell] + cAMP_cell [cell] <=> cAMP2_R2C2_cell [cell]
   rate = (((Kf * cAMP_R2C2_cell) * cAMP_cell) - (Kr * cAMP2_R2C2_cell))
   with Kf = 0.0059 s-1.uM-1, Kr = 0.00028 s-1
   in cell
57. Gs GTPase: Gs_a_PM [PM] <=> Gsa_GDP_PM [PM]
   rate = (Gs_a_PM * Kcat)
   with Kcat = 0.11 s-1
   in PM
58. Rap1-RGI binding: Rap1_GTP_GM [GM] + RGI_cell [cell] <=> Rap1_RGI_GM [GM]
   rate = (((Kf * Rap1_GTP_GM) * RGI_cell) - (Kr * Rap1_RGI_GM))
   with Kf = 1.4 s-1.uM-1, Kr = 80.5 s-1
   in GM
59. MAPK_translocation: MAPK_active_cell [cell] <=> MAPK_active_nucleus [nucleus]
   rate = ((0.0086 * MAPK_active_cell) - (0.018 * MAPK_active_nucleus))
   in nuclear membrane
60. PKA_translocation: PKA_cell [cell] <=> PKA_nucleus [nucleus]
   rate = ((kPKA_import * PKA_cell) - (kPKA_export * PKA_nucleus))
   with kPKA_export = 0.02 um.s-1, kPKA_import = 0.02 um.s-1
   in nuclear membrane
61. MKPRNA_export: MKP1_RNA_cell [cell] <=> MKP1_RNA_nucleus [nucleus]
   rate = - (MKP1_RNA_nucleus - MKP1_RNA_cell)
   in nuclear membrane